OptFlux repository model iMG746: Cysteine Metabolism
Organism: an organism that the file does not name
8 reactions and 10 genes.

1. serine O acetyltransferase (SERAT), EC 2.3.1.30
   Acetyl-CoA + L-Serine <=> O-Acetyl-L-serine + Coenzyme-A  (cytoplasm)
   Genes: Mbar_A0476 or Mbar_A1106 or Mbar_A2421

2. cysteine synthase reversible (CYSSr)
   O-Acetyl-L-serine + Hydrogen-sulfide <=> Acetate + L-Cysteine + H  (cytoplasm)
   Genes: Mbar_A2422

3. Cysteine Desulfhydrase (CYSDS), EC 4.4.1.1, 4.4.1.28, 4.4.1.8
   L-Cysteine + H2O => Hydrogen-sulfide + Ammonium + Pyruvate  (cytoplasm)
   Genes: Mbar_A3023

4. Cysteinyl tRNA synthetase (CYSTRS), EC 6.1.1.15, 6.1.1.16
   ATP + L-Cysteine + tRNA-Cys => AMP + L-Cysteinyl-tRNA-Cys + Diphosphate  (cytoplasm)
   Genes: Mbar_A1653

5. thiosulfate reductase (TSR)
   H2 + Thiosulfate => Hydrogen-sulfide + Sulfite  (cytoplasm)

6. Sulfate adenyltransferase (SADT2), EC 2.7.7.4
   ATP + GTP + H2O + Sulfate => GDP + Phosphate + Diphosphate + Adenosine 5-phosphosulfate  (cytoplasm)
   Genes: Mbar_A0295

7. adenylyl-sulfate kinase (ADSK), EC 2.7.1.25
   ATP + Adenosine 5-phosphosulfate => ADP + H + 3-Phosphoadenylyl-sulfate  (cytoplasm)
   Genes: Mbar_A0634

8. phosphoadenylyl sulfate reductase thioredoxin (PAPSR), EC 1.8.4.8
   3-Phosphoadenylyl-sulfate + Reduced-thioredoxin => 2 H + Adenosine-3-5-bisphosphate + Sulfite + Oxidized-thioredoxin  (cytoplasm)
   Genes: Mbar_A0559 or Mbar_A2943

Genes: Mbar_A3023, Mbar_A2422, Mbar_A1653, Mbar_A0559, Mbar_A2943, Mbar_A0476, Mbar_A1106, Mbar_A2421, Mbar_A0634, Mbar_A0295